Ac-Asp-Glu(3-) (Homo sapiens): relations recorded in HumanCyc
The pairs below are inferred automatically from reactions and complexes. Any citations are for those, not for the pair itself.

Ac-Asp-Glu(3-) is produced from L-glutamate(1-) [PMID 20657015, 21454531, 21644997]; N-acetyl-L-aspartate(2-).